Organism: Homo sapiens
Modification: cleavage

Substrates and sites (the sources may list a subunit or partner of the modifying enzyme):
1. IAPP: Arg33 [HPRD, SIGNOR; PMID 10931181, 11246872, 3053705, 8557106]
2. PMCH: Arg146 [HPRD; PMID 10037747]

Enzyme: PCSK2
Protein name: Neuroendocrine convertase 2